Pathway: fatty acid biosynthesis
Organism: Porphyra umbilicalis (Purple laver) (Red alga)

Class: Lipid metabolism

Member: Beta-ketoacyl-[acyl-carrier-protein] synthase III, gene fabH, UniProt P31176, EC 2.3.1.180
  malonyl-[ACP] + acetyl-CoA + H(+) = 3-oxobutanoyl-[ACP] + CO2 + CoA [RHEA:12080]
  Location: Plastid, chloroplast
  Evidence for the pathway: by sequence model
